Organism: Homo sapiens
Category: Signaling

Proteins:
5'-nucleotidase (NT5E, P21589)

Pathway: Autophagy IKBK (PW124304)